Organism: Homo sapiens

Regulation collected from pathway and interaction resources:
Binding partners, no direction known: ATXN1 [HPRD, SPIKE; PMID 16713569]; DISC1 [HINT, Lit-BM-17, SPIKE; PMID 12812986, 33961781, 17145710]; NFKBIE [HINT, Lit-BM-17, SPIKE; PMID 14743216, 21988832, 17145710]; POLR2M [HPRD, SPIKE; PMID 16169070, 16713569]; POLR2M [HPRD, SPIKE; PMID 16169070, 16713569]

Intercellular roles and location: intracellular

Target: ANKHD1
Identifier: Q8IWZ3
Protein name: Ankyrin repeat and KH domain-containing protein 1